Fuentealb2016 - Genome-scale metabolic reconstruction (iPF215) of Piscirickettsia salmonis LF-89 (BioModels MODEL1610250000): 2-polisacarido
Organism: Piscirickettsia salmonis
1 reaction.

- 6.169 amylase => amylase(g) in the cytoplasm. amylase a g, no gene assigned.